Relations of Homo sapiens RNA5SP63 in Comparative Toxicogenomics Database, through Pathway Commons

RNA5SP63 is affected by sulforaphane [PMID 26833863].